alpha-mannan degradation locus of Bacteroides thetaiotaomicron (PUL0161)

Experimentally studied polysaccharide utilization locus (dbCAN-PUL).
Substrate: alpha-mannan
Direction: degradation
Organism: Bacteroides thetaiotaomicron
Genome: NC_004663.1, 3262908-3301755
Loci: BT_2620-BT_2648
Evidence: mass spectrometry, sequence homology analysis, gene deletion mutant and growth assay, microarray, qPCR
PMID: 30246424+25567280+18996345
CAZyme families: GH125,GH67,GH76,GH92,GH97
Paper: Alpha- and beta-mannan utilization by marine Bacteroidetes. 30246424, Environ Microbiol. 2018 Nov;20(11):4127-4140. doi: 10.1111/1462-2920.14414. Epub 2018 Oct 16.

Marine microscopic algae carry out about half of the global carbon dioxide fixation into organic matter. They provide organic substrates for marine microbes such as members of the Bacteroidetes that degrade algal polysaccharides using carbohydrate-active enzymes (CAZymes). In Bacteroidetes genomes CAZyme encoding genes are mostly grouped in distinct regions termed polysaccharide utilization loci (PULs). While some studies have shown involvement of PULs in the degradation of algal polysaccharides, the specific substrates are for the most part still unknown. We investigated four marine Bacteroidetes isolated from the southern North Sea that harbour putative mannan-specific PULs. These PULs are similarly organized as PULs in human gut Bacteroides that digest alpha- and beta-mannans from yeasts and plants respectively. Using proteomics and defined growth experiments with polysaccharides as sole carbon sources we could show that the investigated marine Bacteroidetes express the predicted functional proteins required for alpha- and beta-mannan degradation. Our data suggest that algal mannans play an as yet unknown important role in the marine carbon cycle, and that biochemical principles established for gut or terrestrial microbes also apply to marine bacteria, even though their PULs are evolutionarily distant.

Genes in order:

BT_RS13250, 1-1950 (-): CAZyme, GH97
BT_RS13255, 1976-3295 (-): hypothetical protein
BT_RS13260, 3295-5463 (-): CAZyme, GH67
BT_RS13265, 5560-7113 (-): CAZyme, GH76
BT_RS13270, 7129-8094 (-): DUF4361 domain-containing protein
BT_RS13275, 8106-10088 (-): RagB/SusD family nutrient uptake outer membrane protein
BT_RS13280, 10099-13197 (-): transporter, TC 1.B.14.6.1
BT_RS13285, 13237-14541 (-): cell surface protein
BT_RS13290, 15032-19069 (-): transcription factor, HTH_AraC,DBD-SUPERFAMILY + 0035607
BT_RS13295, 19280-21562 (+): CAZyme, GH92
BT_RS13300, 21616-22566 (+): endonuclease/exonuclease/phosphatase family protein
BT_RS13305, 22619-23776 (+): CAZyme, GH76
BT_RS13310, 23836-25281 (+): CAZyme, GH125
BT_RS13315, 25755-25838 (-): hypothetical protein
BT_RS13320, 26068-27060 (-): tyrosine-type recombinase/integrase
BT_RS13325, 28085-28357 (-): tyrosine-type recombinase/integrase
BT_RS13330, 28430-29455 (-): hypothetical protein
BT_RS13335, 30930-32735 (+): DUF3945 domain-containing protein
BT_RS13340, 32782-33057 (+): DUF4099 domain-containing protein
BT_RS13345, 33152-34912 (+): transporter, TC 3.A.7.7.1
BT_RS13350, 35197-35409 (+): hypothetical protein
BT_RS13355, 35430-35639 (+): hypothetical protein
BT_RS13360, 35658-36740 (+): PRTRC system protein E
BT_RS13365, 36762-36983 (+): PRTRC system protein C
BT_RS13370, 37028-38134 (+): hypothetical protein
BT_RS13375, 38147-38147 (+): hypothetical protein